EC 3.4.22.15: cathepsin L (BRENDA) (part 21 of 22)

Names used:
- AgCatL; Aphis gossypii [Deraison 2004]
- cat L; Homo sapiens, Rattus norvegicus [Bylaite 2006, Goulet 2006, Irie 2008a, Irie 2008b, Irie 2008d, Hsu 2009, Kishore Kumar 2010, Gibbons 2009, Yamaguchi 2009, Legowska 2014]
- Cat L-A; Fasciola gigantica [Meemon 2010]
- Cath L; Mus musculus, Homo sapiens [Urbich 2005]
- cath-L; Homo sapiens [Laurent-Matha 2006]
- cathepsin L; Homo sapiens, Spodoptera frugiperda, Mus musculus, Aphis gossypii, Meloidogyne incognita, Rattus norvegicus, Cricetulus griseus [Klose 2006, Puzer 2004, Johnson 2005, Hwang 2006, Meh 2005, Mallen-St Clair 2006, Khalikova 2005, Zheng 2004, Bylaite 2006, Deraison 2004, Nepal 2006, Cheng 2006, Marquis 2005, Urbich 2005, Neveu 2004, Irie 2008a, Irie 2008b, Irie 2008c, Ayesa 2009, dos Reis 2008, Mihelic 2008, Beavers 2008, Irie 2008d, Urbich 2008, Luo 2019]
- cathepsin L; further papers [BRENDA reference 755110]
- cathepsin L isoform CRA-b (splice variant encoding a truncated form of cathepsin L); Homo sapiens [Sansanwal 2010]
- cathepsin L-A (enzyme splicing variant); Homo sapiens [Caserman 2006]
- cathepsin L-A1 (enzyme splicing variant); Homo sapiens [Caserman 2006]
- cathepsin L-A2 (enzyme splicing variant); Homo sapiens [Caserman 2006]
- cathepsin L-A3 (enzyme splicing variant); Homo sapiens [Caserman 2006]
- cathepsin L-B (enzyme splicing variant); Homo sapiens [Caserman 2006]
- cathepsin L-like; Trypanosoma theileri [Rodrigues 2010]
- cathepsin L-like cysteine protease; Clonorchis sinensis [Ma 2019]
- cathepsin L-like enzyme; Apostichopus japonicus [Zhu 2008a]
- cathepsin L-like protease; Taenia solium [Leon-Janampa 2019]
- cathepsin L-like protein; Homo sapiens, Trypanosoma brucei rhodesiense, Trypanosoma brucei brucei [Jefferson 2016]
- cathepsin L-like proteinase; Triatoma brasiliensis [Waniek 2012]
- cathepsin L-like rCPB2.8; Leishmania mexicana [de Sousa 2015]
- cathepsin L1; Hypophthalmichthys molitrix, Homo sapiens, Cricetulus griseus [Liu 2006b, Tamhane 2016, Dana 2019, Parker 2015, Luo 2019, Pranjol 2019, Korenc 2015, Sosnowski 2016, BRENDA reference 755110]
- cathepsin L1H; Fasciola gigantica [Sansri 2015]
- cathepsin L3; Fasciola hepatica [Hernandez Alvarez 2015]
- cathepsin-L; Homo sapiens [Wang 2007, Fairhead 2008b]
- cathepsin-L T2V; Homo sapiens [Fairhead 2008b]
- CathL; Homo sapiens, Helicoverpa armigera [Pranjol 2019, Yang 2017]
- CatL; Metapenaeus ensis, Homo sapiens, Mus musculus, Trypanosoma theileri, Trypanosoma brucei, Eriocheir sinensis, Helicoverpa armigera [Hu 2007a, Sever 2007, Yang 2007, Irie 2008c, Coppini 2010, Shimada 2010, Asaad 2009, Martinez 2010, Konjar 2010, Hood 2010, Urbanelli 2010, Minokadeh 2010, Shah 2010, Rodrigues 2010, Beinfeld 2009, Yoshii 2009, Costa 2012, Hook 2012, Li 2010, Shenoy 2011, Torkar 2013, Ramalho 2014, Pietra 2014, Steverding 2012, Parker 2015]
- CatL; further papers [Yang 2017]
- CATL A IV; Homo sapiens [Sansanwal 2010]
- CATL-1 (isoform); Triatoma brasiliensis [Waniek 2012]
- CATL-2 (isoform); Triatoma brasiliensis [Waniek 2012]
- CatL1G (juvenile isoform); Fasciola gigantica [Norbury 2011]
- CatL1H; Fasciola gigantica [Sansri 2013, Sansri 2015]
- CatL5 (adult isoform); Fasciola hepatica [Norbury 2011]
- CL3; Fasciola hepatica [Hernandez Alvarez 2015]
- CL41.5; Clonorchis sinensis [Li 2012]
- CPL; Toxoplasma gondii [Huang 2009, Larson 2009, Parussini 2010]
- cpl-1; Meloidogyne incognita [Shingles 2007]
- CsCPL; Clonorchis sinensis [Ma 2019]
- CsCPL-m; Clonorchis sinensis [Ma 2019]
- CtL; Misgurnus mizolepis, Rattus norvegicus, Patiria pectinifera [Ahn 2010, Almaguel 2010, Lee 2012]
- CTSL; Homo sapiens, Mus musculus, Sus scrofa [Cheng 2006, Wang 2007, Sevenich 2006, Spira 2007, Sevenich 2010, Fontanesi 2010, Biswas 2009, Wartmann 2010, Dennemaerker 2010, Diederich 2009]
- CTSL1; Sus scrofa [Song 2010]
- CTSL2; Homo sapiens [Sevenich 2006, Spira 2007]
- Cwp84; Clostridioides difficile [Janoir 2007, ChapetonMontes 2011]
- FhCL3; Fasciola hepatica [Hernandez Alvarez 2015]
- Har-CatL; Helicoverpa armigera [Yang 2017]
- human cathepsin L; Homo sapiens [dos Reis 2008]
- rhodesain; Trypanosoma brucei rhodesiense [Jefferson 2016]
- sperm-histone protease; Tetrapygus niger [Morin 2008]
- TsolCL; Taenia solium [Leon-Janampa 2019]

KM (mM):
- 0.0012 benzyloxycarbonyl-Phe-Arg-7-amido-4-methylcoumarin wild type enzyme; Homo sapiens [Fairhead 2008b]
- 0.0014 benzyloxycarbonyl-Phe-Arg-7-amido-4-methylcoumarin mutant enzyme T223V/DELTAE286-E289; Homo sapiens [Fairhead 2008b]
- 0.0015 benzyloxycarbonyl-Phe-Arg-7-amido-4-methylcoumarin mutant enzyme T223V/M274L/D275N/G277A/V278M; Homo sapiens [Fairhead 2008b]
- 0.0017 benzyloxycarbonyl-Phe-Arg-7-amido-4-methylcoumarin mutant enzyme T223V/DELTAE286-N293; Homo sapiens [Fairhead 2008b]

kcat (1/s):
- 18 benzyloxycarbonyl-Phe-Arg-7-amido-4-methylcoumarin mutant enzyme T223V/DELTAE286-E289; Homo sapiens [Fairhead 2008b]
- 30 benzyloxycarbonyl-Phe-Arg-7-amido-4-methylcoumarin mutant enzyme T223V/DELTAE286-N293; Homo sapiens [Fairhead 2008b]
- 46 benzyloxycarbonyl-Phe-Arg-7-amido-4-methylcoumarin wild type enzyme; Homo sapiens [Fairhead 2008b]
- 9 benzyloxycarbonyl-Phe-Arg-7-amido-4-methylcoumarin mutant enzyme T223V/M274L/D275N/G277A/V278M; Homo sapiens [Fairhead 2008b]

pH Optimum:
- 5.2; Taenia solium [Leon-Janampa 2019]
- 5.5 6; Homo sapiens [Fairhead 2008b]
- 5.5 assay at; Homo sapiens [Sosnowski 2016]

References:
[Klose 2006] Klose, A.; Zigrino, P.; Dennhoefer, R.; Mauch, C.; Hunzelmann, N. Identification and discrimination of extracellularly active cathepsins B and L in high-invasive melanoma cells (2006), Anal. Biochem., 353, 57-62.
[Puzer 2004] Puzer, L.; Cotrin, S.S.; Alves, M.F.; Egborge, T.; Araujo, M.S.; Juliano, M.A.; Juliano, L.; Broemme, D.; Carmona, A.K. Comparative substrate specificity analysis of recombinant human cathepsin V and cathepsin L (2004), Arch. Biochem. Biophys., 430, 274-283.
[Johnson 2005] Johnson, G.D.; Jiang, W. Characterization of cathepsin L secreted by Sf21 insect cells (2005), Arch. Biochem. Biophys., 444, 7-14.
[Hwang 2006] Hwang, S.R.; Stoka, V.; Turk, V.; Hook, V. Resistance of cathepsin L compared to elastase to proteolysis when complexed with the serpin endopin 2C, and recovery of cathepsin L activity (2006), Biochem. Biophys. Res. Commun., 340, 1238-1243.
[Meh 2005] Meh, P.; Pavsic, M.; Turk, V.; Baici, A.; Lenarcic, B. Dual concentration-dependent activity of thyroglobulin type-1 domain of testican: specific inhibitor and substrate of cathepsin L (2005), Biol. Chem., 386, 75-83.
[Mallen-St Clair 2006] Mallen-St Clair, J.; Shi, G.P.; Sutherland, R.E.; Chapman, H.A.; Caughey, G.H.; Wolters, P.J. Cathepsins L and S are not required for activation of dipeptidyl peptidase I (cathepsin C) in mice (2006), Biol. Chem., 387, 1143-1146.
[Khalikova 2005] Khalikova, T.A.; Zhanaeva, S.Y.; Korolenko, T.A.; Kaledin, V.I.; Kogan, G. Regulation of activity of cathepsins B, L, and D in murine lymphosarcoma model at a combined treatment with cyclophosphamide and yeast polysaccharide (2005), Cancer Lett., 223, 77-83.
[Zheng 2004] Zheng, X.; Chou, P.M.; Mirkin, B.L.; Rebbaa, A. Senescence-initiated reversal of drug resistance: specific role of cathepsin L (2004), Cancer Res., 64, 1773-1780.
[Bylaite 2006] Bylaite, M.; Moussali, H.; Marciukaitiene, I.; Ruzicka, T.; Walz, M. Expression of cathepsin L and its inhibitor hurpin in inflammatory and neoplastic skin diseases (2006), Exp. Dermatol., 15, 110-118.
[Deraison 2004] Deraison, C.; Darboux, I.; Duportets, L.; Gorojankina, T.; Rahbe, Y.; Jouanin, L. Cloning and characterization of a gut-specific cathepsin L from the aphid Aphis gossypii (2004), Insect Mol. Biol., 13, 165-177.
[Nepal 2006] Nepal, R.M.; Mampe, S.; Shaffer, B.; Erickson, A.H.; Bryant, P. Cathepsin L maturation and activity is impaired in macrophages harboring M. avium and M. tuberculosis (2006), Int. Immunol., 18, 931-939.
[Laurent-Matha 2006] Laurent-Matha, V.; Derocq, D.; Prebois, C.; Katunuma, N.; Liaudet-Coopman, E. Processing of human cathepsin D is independent of its catalytic function and auto-activation: involvement of cathepsins L and B (2006), J. Biochem., 139, 363-371.
[Cheng 2006] Cheng, T.; Hitomi, K.; van Vlijmen-Willems, I.M.; de Jongh, G.J.; Yamamoto, K.; Nishi, K.; Watts, C.; Reinheckel, T.; Schalkwijk, J.; Zeeuwen, P.L. Cystatin M/E is a high affinity inhibitor of cathepsin V and cathepsin L by a reactive site that is distinct from the legumain-binding site. A novel clue for the role of cystatin M/E in epidermal cornification (2006), J. Biol. Chem., 281, 15893-15899.
[Marquis 2005] Marquis, R.W.; James, I.; Zeng, J.; Trout, R.E.; Thompson, S.; Rahman, A.; Yamashita, D.S.; Xie, R.; Ru, Y.; Gress, C.J.; Blake, S.; Lark, M.A.; Hwang, S.M.; Tomaszek, T.; Offen, P.; Head, M.S.; Cummings, M.D.; Veber, D.F. Azepanone-based inhibitors of human cathepsin L (2005), J. Med. Chem., 48, 6870-6878.
[Urbich 2005] Urbich, C.; Heeschen, C.; Aicher, A.; Sasaki, K.; Bruhl, T.; Farhadi, MR.; Vajkoczy, P.; Hofmann, W.K.; Peters, C.; Pennacchio, L.A.; Abolmaali, N.D.; Chavakis, E.; Reinheckel, T.; Zeiher, A.M.; Dimmeler, S. Cathepsin L is required for endothelial progenitor cell-induced neovascularization (2005), Nat. Med., 11, 206-213.
[Neveu 2004] Neveu, C.; Abad, P.; Castagnone-Sereno, P. Molecular cloning and characterization of an intestinal cathepsin L protease from the plant-parasitic nematode Meloidogyne incognita (2004), Physiol. Mol. Plant Pathol., 63, 159-165.
[Wang 2007] Wang, S.Q.; Du, Q.S.; Zhao, K.; Li, A.X.; Wei, D.Q.; Chou, K.C. Virtual screening for finding natural inhibitor against cathepsin-L for SARS therapy (2007), Amino Acids, 33, 129-135.
[Goulet 2006] Goulet, B.; Truscott, M.; Nepveu, A. A novel proteolytically processed CDP/Cux isoform of 90 kDa is generated by cathepsin L (2006), Biol. Chem., 387, 1285-1293.
[Caserman 2006] Caserman, S.; Kenig, S.; Sloane, B.F.; Lah, T.T. Cathepsin L splice variants in human breast cell lines (2006), Biol. Chem., 387, 629-634.
[Sevenich 2006] Sevenich, L.; Pennacchio, L.A.; Peters, C.; Reinheckel, T. Human cathepsin L rescues the neurodegeneration and lethality in cathepsin B/L double-deficient mice (2006), Biol. Chem., 387, 885-891.
[Hu 2007a] Hu, K.J.; Leung, P.C. Food digestion by cathepsin L and digestion-related rapid cell differentiation in shrimp hepatopancreas (2007), Comp. Biochem. Physiol. B, 146, 69-80.
[Shingles 2007] Shingles, J.; Lilley, C.J.; Atkinson, H.J.; Urwin, P.E. Meloidogyne incognita: molecular and biochemical characterisation of a cathepsin L cysteine proteinase and the effect on parasitism following RNAi (2007), Exp. Parasitol., 115, 114-120.
[Liu 2006b] Liu, H.; Yin, L.; Zhang, N.; Li, S.; Ma, C. Purification and characterization of cathepsin L from the muscle of silver carp (Hypophthalmichthys molitrix) (2006), J. Agric. Food Chem., 54, 9584-9591.
[Spira 2007] Spira, D.; Stypmann, J.; Tobin, D.J.; Petermann, I.; Mayer, C.; Hagemann, S.; Vasiljeva, O.; Guenther, T.; Schuele, R.; Peters, C.; Reinheckel, T. Cell type-specific functions of the lysosomal protease cathepsin L in the heart (2007), J. Biol. Chem., 282, 37045-37052.
[Sever 2007] Sever, S.; Altintas, M.M.; Nankoe, S.R.; Moeller, C.C.; Ko, D.; Wei, C.; Henderson, J.; del Re, E.C.; Hsing, L.; Erickson, A.; Cohen, C.D.; Kretzler, M.; Kerjaschki, D.; Rudensky, A.; Nikolic, B.; Reiser, J. Proteolytic processing of dynamin by cytoplasmic cathepsin L is a mechanism for proteinuric kidney disease (2007), J. Clin. Invest., 117, 2095-2104.
[Yang 2007] Yang, M.; Zhang, Y.; Pan, J.; Sun, J.; Liu, J.; Libby, P.; Sukhova, G.K.; Doria, A.; Katunuma, N.; Peroni, O.D.; Guerre-Millo, M.; Kahn, B.B.; Clement, K.; Shi, G.P. Cathepsin L activity controls adipogenesis and glucose tolerance (2007), Nat. Cell Biol., 9, 970-977.
[Fairhead 2008b] Fairhead, M.; van der Walle, C.F. The heavy-light chain loop of human cathepsin-L modulates its activity and stability (2008), Protein Pept. Lett., 15, 47-53.
[Irie 2008a] Irie, O.; Ehara, T.; Iwasaki, A.; Yokokawa, F.; Sakaki, J.; Hirao, H.; Kanazawa, T.; Teno, N.; Horiuchi, M.; Umemura, I.; Gunji, H.; Masuya, K.; Hitomi, Y.; Iwasaki, G.; Nonomura, K.; Tanabe, K.; Fukaya, H.; Kosaka, T.; Snell, C.R.; Hallett, A. Discovery of selective and nonpeptidic cathepsin S inhibitors (2008), Bioorg. Med. Chem. Lett., 18, 3959-3962.
[Irie 2008b] Irie, O.; Yokokawa, F.; Ehara, T.; Iwasaki, A.; Iwaki, Y.; Hitomi, Y.; Konishi, K.; Kishida, M.; Toyao, A.; Masuya, K.; Gunji, H.; Sakaki, J.; Iwasaki, G.; Hirao, H.; Kanazawa, T.; Tanabe, K.; Kosaka, T.; Hart, T.W.; Hallett, A. 4-Amino-2-cyanopyrimidines: novel scaffold for nonpeptidic cathepsin S inhibitors (2008), Bioorg. Med. Chem. Lett., 18, 4642-4646.
[Irie 2008c] Irie, O.; Kosaka, T.; Kishida, M.; Sakaki, J.; Masuya, K.; Konishi, K.; Yokokawa, F.; Ehara, T.; Iwasaki, A.; Iwaki, Y.; Hitomi, Y.; Toyao, A.; Gunji, H.; Teno, N.; Iwasaki, G.; Hirao, H.; Kanazawa, T.; Tanabe, K.; Hiestand, P.C.; Malcangio, M.; Fox, A.J.; Bevan, S.J.; Yaqoob, M.; Culshaw, A.J.; Hart, T.W.; Hallet, A. Overcoming hERG issues for brain-penetrating cathepsin S inhibitors: 2-cyanopyrimidines. Part 2 (2008), Bioorg. Med. Chem. Lett., 18, 5280-5284.
[Ayesa 2009] Ayesa, S.; Lindquist, C.; Agback, T.; Benkestock, K.; Classon, B.; Henderson, I.; Hewitt, E.; Jansson, K.; Kallin, A.; Sheppard, D.; Samuelsson, B. Solid-phase parallel synthesis and SAR of 4-amidofuran-3-one inhibitors of cathepsin S: effect of sulfonamides P3 substituents on potency and selectivity (2009), Bioorg. Med. Chem., 17, 1307-1324.
[Zhu 2008a] Zhu, B.W.; Zhao, L.L.; Sun, L.M.; Li, D.M.; Murata, Y.; Yu, L.; Zhang, L. Purification and characterization of a cathepsin L-like enzyme from the body wall of the sea cucumber Stichopus japonicus (2008), Biosci. Biotechnol. Biochem., 72, 1430-1437.
[dos Reis 2008] dos Reis, F.C.; Smith, B.O.; Santos, C.C.; Costa, T.F.; Scharfstein, J.; Coombs, G.H.; Mottram, J.C.; Lima, A.P. The role of conserved residues of chagasin in the inhibition of cysteine peptidases (2008), FEBS Lett., 582, 485-490.
[Mihelic 2008] Mihelic, M.; Dobersek, A.; Guncar, G.; Turk, D. Inhibitory fragment from the p41 form of invariant chain can regulate activity of cysteine cathepsins in antigen presentation (2008), J. Biol. Chem., 283, 14453-14460.
[Morin 2008] Morin, V.; Sanchez, A.; Quinones, K.; Huidobro, J.G.; Iribarren, C.; Bustos, P.; Puchi, M.; Geneviere, A.M.; Imschenetzky, M. Cathepsin L inhibitor I blocks mitotic chromosomes decondensation during cleavage cell cycles of sea urchin embryos (2008), J. Cell. Physiol., 216, 790-795.
[Beavers 2008] Beavers, M.P.; Myers, M.C.; Shah, P.P.; Purvis, J.E.; Diamond, S.L.; Cooperman, B.S.; Huryn, D.M.; Smith, A.B. Molecular docking of cathepsin L inhibitors in the binding site of papain (2008), J. Chem. Inf. Model., 48, 1464-1472.
[Irie 2008d] Irie, O.; Kosaka, T.; Ehara, T.; Yokokawa, F.; Kanazawa, T.; Hirao, H.; Iwasaki, A.; Sakaki, J.; Teno, N.; Hitomi, Y.; Iwasaki, G.; Fukaya, H.; Nonomura, K.; Tanabe, K.; Koizumi, S.; Uchiyama, N.; Bevan, S.J.; Malcangio, M.; Gentry, C.; Fox, A.J.; Yaqoob, M.; Culshaw, A.J.; Allan Hallett, A.J. Discovery of orally bioavailable cathepsin S inhibitors for the reversal of neuropathic pain (2008), J. Med. Chem., 51, 5502-5505.
[Urbich 2008] Urbich, C.; Dernbach, E.; Roessig, L.; Zeiher, A.M.; Dimmeler, S. High glucose reduces cathepsin L activity and impairs invasion of circulating progenitor cells (2008), J. Mol. Cell. Cardiol., 45, 429-436.
[Huang 2009] Huang, R.; Que, X.; Hirata, K.; Brinen, L.S.; Lee, J.H.; Hansell, E.; Engel, J.; Sajid, M.; Reed, S. The cathepsin L of Toxoplasma gondii (TgCPL) and its endogenous macromolecular inhibitor, toxostatin (2009), Mol. Biochem. Parasitol., 164, 86-94.
[Sevenich 2010] Sevenich, L.; Hagemann, S.; Stoeckle, C.; Tolosa, E.; Peters, C.; Reinheckel, T. Expression of human cathepsin L or human cathepsin V in mouse thymus mediates positive selection of T helper cells in cathepsin L knock-out mice (2010), Biochimie, 92, 1674-1680.
[Coppini 2010] Coppini, L.P.; Barros, N.M.; Oliveira, M.; Hirata, I.Y.; Alves, M.F.; Paschoalin, T.; Assis, D.M.; Juliano, M.A.; Puzer, L.; Broemme, D.; Carmona, A.K. Plasminogen hydrolysis by cathepsin S and identification of derived peptides as selective substrate for cathepsin V and cathepsin L inhibitor (2010), Biol. Chem., 391, 561-570.
[Song 2010] Song, G.; Bailey, D.W.; Dunlap, K.A.; Burghardt, R.C.; Spencer, T.E.; Bazer, F.W.; Johnson, G.A. Cathepsin B, cathepsin L, and cystatin C in the porcine uterus and placenta: potential roles in endometrial/placental remodeling and in fluid-phase transport of proteins secreted by uterine epithelia across placental areolae (2010), Biol. Reprod., 82, 854-864.
[Fontanesi 2010] Fontanesi, L.; Speroni, C.; Buttazzoni, L.; Scotti, E.; Costa, L.N.; Davoli, R.; Russo, V. Association between cathepsin L (CTSL) and cathepsin S (CTSS) polymorphisms and meat production and carcass traits in Italian Large White pigs (2010), Meat Sci., 85, 331-338.
[Shimada 2010] Shimada, N.; Ohno-Matsui, K.; Iseki, S.; Koike, M.; Uchiyama, Y.; Wang, J.; Yoshida, T.; Sato, T.; Peters, C.; Mochizuki, M.; Morita, I. Cathepsin L in bone marrow-derived cells is required for retinal and choroidal neovascularization (2010), Am. J. Pathol., 176, 2571-2580.
[Ahn 2010] Ahn, S.J.; Sung, J.H.; Kim, N.Y.; Lee, A.R.; Jeon, S.J.; Lee, J.S.; Kim, J.K.; Chung, J.K.; Lee, H.H. Molecular cloning, expression, and characterization of cathepsin L from mud loach (Misgurnus mizolepis) (2010), Appl. Biochem. Biotechnol., 162, 1858-1871.
[Hsu 2009] Hsu, K.F.; Wu, C.L.; Huang, S.C.; Wu, C.M.; Hsiao, J.R.; Yo, Y.T.; Chen, Y.H.; Shiau, A.L.; Chou, C.Y. Cathepsin L mediates resveratrol-induced autophagy and apoptotic cell death in cervical cancer cells (2009), Autophagy, 5, 451-460.
[Asaad 2009] Asaad, N.; Bethel, P.A.; Coulson, M.D.; Dawson, J.E.; Ford, S.J.; Gerhardt, S.; Grist, M.; Hamlin, G.A.; James, M.J.; Jones, E.V.; Karoutchi, G.I.; Kenny, P.W.; Morley, A.D.; Oldham, K.; Rankine, N.; Ryan, D.; Wells, S.L.; Wood, L.; Augustin, M.; Krapp, S.; Simader, H.; Steinbacher, S. Dipeptidyl nitrile inhibitors of Cathepsin L (2009), Bioorg. Med. Chem. Lett., 19, 4280-4283.
[Kishore Kumar 2010] Kishore Kumar, G.D.; Chavarria, G.E.; Charlton-Sevcik, A.K.; Arispe, W.M.; Macdonough, M.T.; Strecker, T.E.; Chen, S.E.; Siim, B.G.; Chaplin, D.J.; Trawick, M.L.; Pinney, K.G. Design, synthesis, and biological evaluation of potent thiosemicarbazone based cathepsin L inhibitors (2010), Bioorg. Med. Chem. Lett., 20, 1415-1419.
[Almaguel 2010] Almaguel, F.G.; Liu, J.W.; Pacheco, F.J.; De Leon, D.; Casiano, C.A.; De Leon, M. Lipotoxicity-mediated cell dysfunction and death involve lysosomal membrane permeabilization and cathepsin L activity (2010), Brain Res., 1318, 133-143.
[Martinez 2010] Martinez, O.; Johnson, J.; Manicassamy, B.; Rong, L.; Olinger, G.G.; Hensley, L.E.; Basler, C.F. Zaire Ebola virus entry into human dendritic cells is insensitive to cathepsin L inhibition (2010), Cell. Microbiol., 12, 148-157.
[Biswas 2009] Biswas, N.; Rodriguez-Flores, J.L.; Courel, M.; Gayen, J.R.; Vaingankar, S.M.; Mahata, M.; Torpey, J.W.; Taupenot, L.; OConnor, D.T.; Mahata, S.K. Cathepsin L colocalizes with chromogranin a in chromaffin vesicles to generate active peptides (2009), Endocrinology, 150, 3547-3557.
[Meemon 2010] Meemon, K.; Khawsuk, W.; Sriburee, S.; Meepool, A.; Sethadavit, M.; Sansri, V.; Wanichanon, C.; Sobhon, P. Fasciola gigantica: histology of the digestive tract and the expression of cathepsin L (2010), Exp. Parasitol., 125, 371-379.
[Wartmann 2010] Wartmann, T.; Mayerle, J.; Kaehne, T.; Sahin-Toth, M.; Ruthenbuerger, M.; Matthias, R.; Kruse, A.; Reinheckel, T.; Peters, C.; Weiss, F.U.; Sendler, M.; Lippert, H.; Schulz, H.U.; Aghdassi, A.; Dummer, A.; Teller, S.; Halangk, W.; Lerch, M.M. Cathepsin L inactivates human trypsinogen, whereas cathepsin L-deletion reduces the severity of pancreatitis in mice (2010), Gastroenterology, 138, 726-737.
[Konjar 2010] Konjar, S.; Sutton, V.R.; Hoves, S.; Repnik, U.; Yagita, H.; Reinheckel, T.; Peters, C.; Turk, V.; Turk, B.; Trapani, J.A.; Kopitar-Jerala, N. Human and mouse perforin are processed in part through cleavage by the lysosomal cysteine proteinase cathepsin L (2010), Immunology, 131, 257-267.
[Larson 2009] Larson, E.T.; Parussini, F.; Huynh, M.H.; Giebel, J.D.; Kelley, A.M.; Zhang, L.; Bogyo, M.; Merritt, E.A.; Carruthers, V.B. Toxoplasma gondii cathepsin L is the primary target of the invasion-inhibitory compound morpholinurea-leucyl-homophenyl-vinyl sulfone phenyl (2009), J. Biol. Chem., 284, 26839-26850.
[Gibbons 2009] Gibbons, A.; McElvaney, N.; Taggart, C.; Cryan, S. Delivery of rSLPI in a liposomal carrier for inhalation provides protection against cathepsin L degradation (2009), J. Microencapsul., 26, 513-522.
[Hood 2010] Hood, C.L.; Abraham, J.; Boyington, J.C.; Leung, K.; Kwong, P.D.; Nabel, G.J. Biochemical and structural characterization of cathepsin L-processed Ebola virus glycoprotein: implications for viral entry and immunogenicity (2010), J. Virol., 84, 2972-2982.
[Urbanelli 2010] Urbanelli, L.; Trivelli, F.; Ercolani, L.; Sementino, E.; Magini, A.; Tancini, B.; Franceschini, R.; Emiliani, C. Cathepsin L increased level upon Ras mutants expression: the role of p38 and p44/42 MAPK signaling pathways (2010), Mol. Cell. Biochem., 343, 49-57.
[Minokadeh 2010] Minokadeh, A.; Funkelstein, L.; Toneff, T.; Hwang, S.R.; Beinfeld, M.; Reinheckel, T.; Peters, C.; Zadina, J.; Hook, V. Cathepsin L participates in dynorphin production in brain cortex, illustrated by protease gene knockout and expression (2010), Mol. Cell. Neurosci., 43, 98-107.
[Parussini 2010] Parussini, F.; Coppens, I.; Shah, P.P.; Diamond, S.L.; Carruthers, V.B. Cathepsin L occupies a vacuolar compartment and is a protein maturase within the endo/exocytic system of Toxoplasma gondii (2010), Mol. Microbiol., 76, 1340-1357.
[Shah 2010] Shah, P.P.; Wang, T.; Kaletsky, R.L.; Myers, M.; Puvis, J.E.; Jing, H.; Huryn, D.M.; Greenbaum, D.C.; Smith, A.B.; Bates, P.; Diamond, S.L. A small molecule oxocarbazate inhibitor of human cathepsin L blocks SARS and Ebola pseudotype virus infection into HEK 293T cells (2010), Mol. Pharmacol., 78, 319-324.
[Dennemaerker 2010] Dennemaerker, J.; Lohmueller, T.; Mayerle, J.; Tacke, M.; Lerch, M.M.; Coussens, L.M.; Peters, C.; Reinheckel, T. Deficiency for the cysteine protease cathepsin L promotes tumor progression in mouse epidermis (2010), Oncogene, 29, 1611-1621.
[Rodrigues 2010] Rodrigues, A.C.; Garcia, H.A.; Ortiz, P.A.; Cortez, A.P.; Martinkovic, F.; Paiva, F.; Batista, J.S.; Minervino, A.H.; Campaner, M.; Pral, E.M.; Alfieri, S.C.; Teixeira, M.M. Cysteine proteases of Trypanosoma (Megatrypanum) theileri: Cathepsin L-like gene sequences as targets for phylogenetic analysis, genotyping diagnosis (2010), Parasitol. Int., 59, 318-325.
[Beinfeld 2009] Beinfeld, M.C.; Funkelstein, L.; Foulon, T.; Cadel, S.; Kitagawa, K.; Toneff, T.; Reinheckel, T.; Peters, C.; Hook, V. Cathepsin L plays a major role in cholecystokinin production in mouse brain cortex and in pituitary AtT-20 cells: protease gene knockout and inhibitor studies (2009), Peptides, 30, 1882-1891.
[Sansanwal 2010] Sansanwal, P.; Shukla, A.A.; Das, T.K.; Chauhan, S.S. Truncated human cathepsin L, encoded by a novel splice variant, exhibits altered subcellular localization and cytotoxicity (2010), Protein Pept. Lett., 17, 238-245.
[Yamaguchi 2009] Yamaguchi, M.; Tahara, Y.; Makino, T.; Shimizu, T.; Date, A. Comparison of cathepsin L activity in cheek and forearm stratum corneum in young female adults (2009), Skin Res. Technol., 15, 370-375.
[Yoshii 2009] Yoshii, H.; Kamiyama, H.; Minematsu, K.; Goto, K.; Mizota, T.; Oishi, K.; Katunuma, N.; Yamamoto, N.; Kubo, Y. Cathepsin L is required for ecotropic murine leukemia virus infection in NIH3T3 cells (2009), Virology, 394, 227-234.
[Diederich 2009] Diederich, S.; Dietzel, E.; Maisner, A. Nipah virus fusion protein: influence of cleavage site mutations on the cleavability by cathepsin L, trypsin and furin (2009), Virus Res., 145, 300-306.
[Costa 2012] Costa, T.F.; Reis, F.C.; Lima, A.P. Substrate inhibition and allosteric regulation by heparan sulfate of Trypanosoma brucei cathepsin L (2012), Biochim. Biophys. Acta, 1824, 493-501.
[Hook 2012] Hook, V.; Funkelstein, L.; Wegrzyn, J.; Bark, S.; Kindy, M.; Hook, G. Cysteine cathepsins in the secretory vesicle produce active peptides: Cathepsin L generates peptide neurotransmitters and cathepsin B produces beta-amyloid of Alzheimers disease (2012), Biochim. Biophys. Acta, 1824, 89-104.
[Norbury 2011] Norbury, L.J.; Beckham, S.; Pike, R.N.; Grams, R.; Spithill, T.W.; Fecondo, J.V.; Smooker, P.M. Adult and juvenile Fasciola cathepsin L proteases: different enzymes for different roles (2011), Biochimie, 93, 604-611.
[Li 2010] Li, W.W.; Jin, X.K.; He, L.; Jiang, H.; Gong, Y.N.; Xie, Y.N.; Wang, Q. Molecular cloning, characterization, expression and activity analysis of cathepsin L in Chinese mitten crab, Eriocheir sinensis (2010), Fish Shellfish Immunol., 29, 1010-1018.
[Shenoy 2011] Shenoy, R.T.; Sivaraman, J. Structural basis for reversible and irreversible inhibition of human cathepsin L by their respective dipeptidyl glyoxal and diazomethylketone inhibitors (2011), J. Struct. Biol., 173, 14-19.
[Janoir 2007] Janoir, C.; Pechine, S.; Grosdidier, C.; Collignon, A. Cwp84, a surface-associated protein of Clostridium difficile, is a cysteine protease with degrading activity on extracellular matrix proteins (2007), J. Bacteriol., 189, 7174-7180.
[ChapetonMontes 2011] ChapetonMontes, D.; Candela, T.; Collignon, A.; Janoir, C. Localization of the Clostridium difficile cysteine protease Cwp84 and insights into its maturation process (2011), J. Bacteriol., 193, 5314-5321.
[Sansri 2013] Sansri, V.; Changklungmoa, N.; Chaichanasak, P.; Sobhon, P.; Meemon, K. Molecular cloning, characterization and functional analysis of a novel juvenile-specific cathepsin L of Fasciola gigantica (2013), Acta Trop., 128, 76-84.
[Legowska 2014] Legowska, M.; Wysocka, M.; Burster, T.; Pikula, M.; Rolka, K.; Lesner, A. Ultrasensitive internally quenched substrates of human cathepsin L (2014), Anal. Biochem., 466, 30-37.
[Torkar 2013] Torkar, A.; Lenarcic, B.; Lah, T.; Dive, V.; Devel, L. Identification of new peptide amides as selective cathepsin L inhibitors: the first step towards selective irreversible inhibitors? (2013), Bioorg. Med. Chem. Lett., 23, 2968-2973.
[Lee 2012] Lee, A.R.; Bak, H.J.; Kim, N.Y.; Kim, M.S.; Go, H.J.; Han, J.W.; Ahn, S.J.; Park, N.G.; Chung, J.K.; Lee, H.H. Cloning, heterologous expression, and enzymatic characterization of cathepsin L from starfish (Asterina pectinifera) (2012), Biosci. Biotechnol. Biochem., 76, 2342-2346.
[Ramalho 2014] Ramalho, S.D.; De Sousa, L.R.; Nebo, L.; Maganhi, S.H.; Caracelli, I.; Zukerman-Schpector, J.; Lima, M.I.; Alves, M.F.; Da Silva, M.F.; Fernandes, J.B.; Vieira, P.C. Triterpenoids as novel natural inhibitors of human cathepsin L (2014), Chem. Biodivers., 11, 1354-1363.
[Pietra 2014] Pietra, D.; Borghini, A.; Ricci, C.; Bianucci, A.M. Enzyme kinetics studies on 29-kDa human liver cathepsin L (2014), Chem. Biol. Drug Des., 84, 648-658.
[Steverding 2012] Steverding, D.; Sexton, D.W.; Wang, X.; Gehrke, S.S.; Wagner, G.K.; Caffrey, C.R. Trypanosoma brucei: chemical evidence that cathepsin L is essential for survival and a relevant drug target (2012), Int. J. Parasitol., 42, 481-488.
[Waniek 2012] Waniek, P.; Pacheco Costa, J.; Jansen, A.; Costa, J.; Araujo, C. Cathepsin L of Triatoma brasiliensis (Reduviidae, Triatominae): Sequence characterization, expression pattern and zymography (2012), J. Insect Physiol., 58, 178-187.
[Li 2012] Li, Y.; Huang, Y.; Hu, X.; Liu, X.; Ma, C.; Zhao, J.; Wu, Z.; Xu, J.; Yu, X. 41.5-kDa Cathepsin L protease from Clonorchis sinensis: expression, characterization, and serological reactivity of one excretory-secretory antigen (2012), Parasitol. Res., 111, 673-680.
[Sansri 2015] Sansri, V.; Meemon, K.; Changklungmoa, N.; Kueakhai, P.; Chantree, P.; Chaichanasak, P.; Lorsuwannarat, N.; Itagaki, T.; Sobhon, P. Protection against Fasciola gigantica infection in mice by vaccination with recombinant juvenile-specific cathepsin L (2015), Vaccine, 33, 1596-1601.
[Tamhane 2016] Tamhane, T.; Lllukkumbura, R.; Lu, S.; Maelandsmo, G.M.; Haugen, M.H.; Brix, K. Nuclear cathepsin L activity is required for cell cycle progression of colorectal carcinoma cells (2016), Biochimie, 122, 208-218 .
[Dana 2019] Dana, D.; Garcia, J.; Bhuiyan, A.I.; Rathod, P.; Joo, L.; Novoa, D.A.; Paroly, S.; Fath, K.R.; Chang, E.J.; Pathak, S.K. Cell penetrable, clickable and tagless activity-based probe of human cathepsin L (2019), Bioorg. Chem., 85, 505-514 .
[Parker 2015] Parker, E.N.; Song, J.; Kishore Kumar, G.D.; Odutola, S.O.; Chavarria, G.E.; Charlton-Sevcik, A.K.; Strecker, T.E.; Barnes, A.L.; Sudhan, D.R.; Wittenborn, T.R.; Siemann, D.W.; Horsman, M.R.; Chaplin, D.J.; Trawick, M.L.; Pinney, K.G. Synthesis and biochemical evaluation of benzoylbenzophenone thiosemicarbazone analogues as potent and selective inhibitors of cathepsin L (2015), Bioorg. Med. Chem., 23, 6974-6992 .
[Luo 2019] Luo, H.; Tie, L.; Cao, M.; Hunter, A.K.; Pabst, T.M.; Du, J.; Field, R.; Li, Y.; Wang, W.K. Cathepsin L causes proteolytic cleavage of chinese-hamster-ovary cell expressed proteins during processing and storage identification, characterization, and mitigation (2019), Biotechnol. Prog., 35, e2732 .
[Jefferson 2016] Jefferson, T.; McShan, D.; Warfield, J.; Ogungbe, I.V. Screening and identification of inhibitors of Trypanosoma brucei cathepsin L with antitrypanosomal activity (2016), Chem. Biol. Drug Des., 87, 154-158 .
[Pranjol 2019] Pranjol, M.Z.I.; Gutowski, N.J.; Hannemann, M.; Whatmore, J.L. Cathepsin L induces proangiogenic changes in human omental microvascular endothelial cells via activation of the ERK1/2 pathway (2019), Curr. Cancer Drug Targets, 19, 231-242 .
[de Sousa 2015] de Sousa, L.R.; Wu, H.; Nebo, L.; Fernandes, J.B.; da Silva, M.F.; Kiefer, W.; Schirmeister, T.; Vieira, P.C. Natural products as inhibitors of recombinant cathepsin L of Leishmania mexicana (2015), Exp. Parasitol., 156, 42-48 .
[Korenc 2015] Korenc, M.; Lenarcic, B.; Novinec, M. Human cathepsin L, a papain-like collagenase without proline specificity (2015), FEBS J., 282, 4328-4340 .
[Sosnowski 2016] Sosnowski, P.; Turk, D. Caught in the act the crystal structure of cleaved cathepsin L bound to the active site of cathepsin L (2016), FEBS Lett., 590, 1253-1261 .
[Yang 2017] Yang, C.; Lin, X.W.; Xu, W.H. Cathepsin L participates in the remodeling of the midgut through dissociation of midgut cells and activation of apoptosis via caspase-1 (2017), Insect Biochem. Mol. Biol., 82, 21-30 .
[Ma 2019] Ma, C.; Liang, K.; Tang, L.; He, S.; Liu, X.; He, M.; Li, Y. Identification and characteristics of a cathepsin L-like cysteine protease from Clonorchis sinensis (2019), Parasitol. Res., 118, 829-835 .
[Hernandez Alvarez 2015] Hernandez Alvarez, L.; Naranjo Feliciano, D.; Hernandez Gonzalez, J.E.; de Oliveira Soares, R.O.; Barreto Gomes, D.E.; Pascutti, P.G. Insights into the Interactions of Fasciola hepatica cathepsin L3 with a substrate and potential novel inhibitors through in silico approaches (2015), PLoS Negl. Trop. Dis., 9, e0003759 .
[BRENDA reference 755110] BRENDA reference 755110 
[Leon-Janampa 2019] Leon-Janampa, N.; Liendo, R.; Gilman, R.H.; Padilla, C.; Garcia, H.H.; Gonzales, A.; Sheen, P.; Pajuelo, M.J.; Zimic, M.; Zimic, M. Characterization of a novel cathepsin L-like protease from Taenia solium metacestodes for the immunodiagnosis of porcine cysticercosis (2019), Vet. Parasitol., 267, 9-16 .